Glycolysis / Gluconeogenesis in Escherichia coli DH5[alpha]
Subsystem of iEC1368_DH5a, a genome-scale metabolic model of Escherichia coli DH5[alpha]. It holds 22 reactions and 33 genes.
The model file names no subsystems; reactions are grouped by the subsystem or pathway that their identifiers have in BiGG, VMH, KEGG or MetaCyc, so a group may be only a fragment of its pathway.

- D-Glycerate 2-phosphate ⇌ H2O + Phosphoenolpyruvate in the cytosol. Enolase (EC 4.2.1.11), encoded by Eno [locus_470].
- ADP + H+ + Phosphoenolpyruvate → ATP + Pyruvate in the cytosol. Pyruvate kinase (EC 2.7.1.40), encoded by PykA [locus_1990] or PykF [locus_712].
- CoA + NAD+ + Pyruvate → Acetyl-CoA + CO2 + NADH in the cytosol. Pyruvate dehydrogenase (EC 1.8.1.4, 1.2.1.51, 1.2.4.1, 2.3.1.12), encoded by AceE [locus_1523] and AceF [locus_1522] and Lpd [locus_1521].
- ATP + H2O + Pyruvate → AMP + 2 H+ + Phosphoenolpyruvate + Phosphate in the cytosol. Phosphoenolpyruvate synthase (EC 2.7.9.2), encoded by PpsA [locus_685].
- D-Glucose 1-phosphate + H2O → D-Glucose + Phosphate in the periplasm. Glucose-1-phosphatase (EC 3.1.3.10), encoded by Agp [locus_3814].
- D-Glycerate 2-phosphate ⇌ 3-Phospho-D-glycerate in the cytosol. Phosphoglycerate mutase (EC 5.4.2.1, 5.4.2.11, 5.4.2.12), encoded by GpmM [locus_1941] or YtjC [locus_2398] or GpmA [locus_45].
- 3-Phospho-D-glycerate + ATP ⇌ 3-Phospho-D-glyceroyl phosphate + ADP in the cytosol. Phosphoglycerate kinase (EC 2.7.2.3), encoded by Pgk [locus_2188].
- Glyceraldehyde 3-phosphate + NAD+ + Phosphate ⇌ 3-Phospho-D-glyceroyl phosphate + H+ + NADH in the cytosol. Glyceraldehyde-3-phosphate dehydrogenase (EC 1.2.1.12, 1.2.1.59), encoded by GapA [locus_607].
- D-Fructose 6-phosphate ⇌ Dihydroxyacetone + Glyceraldehyde 3-phosphate in the cytosol. Fructose 6-phosphate aldolase (EC 4.1.2), encoded by FsaA [locus_117] or FsaB [locus_2895].
- D-Fructose 1,6-bisphosphate ⇌ Dihydroxyacetone phosphate + Glyceraldehyde 3-phosphate in the cytosol. Fructose-bisphosphate aldolase (EC 4.1.2.13), encoded by FbaB [locus_2593] or YdjI [locus_613] or FbaA [locus_2187].
- Dihydroxyacetone phosphate ⇌ Glyceraldehyde 3-phosphate in the cytosol. Triose-phosphate isomerase (EC 5.3.1.1), encoded by TpiA [locus_2866].
- D-Fructose 1,6-bisphosphate + H2O → D-Fructose 6-phosphate + Phosphate in the cytosol. Fructose-bisphosphatase (EC 3.1.3.11), encoded by GlpX [locus_2872] or Fbp [locus_3418] or YggF [locus_2192].
- ATP + D-Fructose 6-phosphate → ADP + D-Fructose 1,6-bisphosphate + H+ in the cytosol. Phosphofructokinase (EC 2.7.1.11), encoded by PfkA [locus_2863] or PfkB [locus_665].
- D-Glucose 6-phosphate ⇌ D-Fructose 6-phosphate in the cytosol. Glucose-6-phosphate isomerase (EC 5.3.1.9), encoded by Pgi [locus_1039].
- D-Glucose 6-phosphate + H2O → D-Glucose + Phosphate in the cytosol. Glucose-6-phosphate phosphatase (EC 3.1.3.9, 3.1.3.58), encoded by YbiV [locus_114].
- ATP + D-Glucose → ADP + D-Glucose 6-phosphate + H+ in the cytosol. Hexokinase (D-glucose:ATP) (EC 2.7.1.1, 2.7.1.2), encoded by Glk [locus_816].
- Glycogen + Phosphate → D-Glucose 1-phosphate in the cytosol. Glycogen phosphorylase, encoded by GlgP [locus_2610] or MalP [locus_2621].
- ATP + D-Glucose 1-phosphate + H+ → ADPglucose + Diphosphate in the cytosol. Glucose-1-phosphate adenylyltransferase (EC 2.7.7.27), encoded by GlgC [locus_2608].
- ADPglucose → ADP + Glycogen + H+ in the cytosol. Glycogen synthase (ADPGlc) (EC 2.4.1.21), encoded by GlgA [locus_2609].
- Glycogen → Branching glycogen in the cytosol. 1,4-alpha-glucan branching enzyme (glycogen -> bglycogen) (EC 2.4.1.18), encoded by GlgB [locus_2606].
- Branching glycogen + Phosphate → D-Glucose 1-phosphate in the cytosol. Glycogen phosphorylase (EC 2.4.1.1), encoded by MalP [locus_2621] or GlgP [locus_2610].
- Branching glycogen → Glycogen in the cytosol. Glycogen debranching enzyme (bglycogen -> glycogen) (EC 2.4.1.18), encoded by GlgX [locus_2607].